exocyst complex component 8
KEGG ortholog K19986
Symbol: EXOC8, SEC84

[Diseases]
- Neurodevelopmental disorder with microcephaly (H02461)

[Functional classification]
- KEGG Orthology (KO) > Brite Hierarchies > Protein families: genetic information processing > Membrane trafficking
- Membrane trafficking > Exocytosis > Tethering complex > Exocyst complex

[Genes in model organisms]
- Homo sapiens (human): EXOC8
- Mus musculus (house mouse): Exoc8
- Drosophila melanogaster (fruit fly): Exo84
- Caenorhabditis elegans (nematode): exoc-8
- Saccharomyces cerevisiae (budding yeast): EXO84
- Arabidopsis thaliana (thale cress): AT1G10180, AT1G10385, EXO84B
- Rattus norvegicus (rat): Exoc8
- Danio rerio (zebrafish): exoc8
- Oryza sativa japonica (Japanese rice): 4334486, 4342659, 4343638, 4346359

[Cross-references]
- TC: 1.F.2.1

[References]
- Hazelett CC and Yeaman C. Sec5 and Exo84 mediate distinct aspects of RalA-dependent cell polarization. PLoS One 7:e39602 (2012) doi:10.1371/journal.pone.0039602
